chelerythrine
Felis catus, Comparative Toxicogenomics Database, MeSH C016299

Interactions in context:
- chelerythrine inhibits the reaction [Calcium results in increased phosphorylation of MYL9 protein] (PMID 11245615)
